# prokaryotic ubiquitin-like protein ligase
EC 6.3.1.19
Class: Ligases > Forming carbon-nitrogen bonds > Acid-D-ammonia (or amine) ligases (amide synthases)
Systematic name: [prokaryotic ubiquitin-like protein]:[protein]-L-lysine
Also called: PafA (ambiguous); Pup ligase; proteasome accessory factor A

## Reaction
* ATP + [prokaryotic ubiquitin-like protein]-L-glutamate + [protein]-L-lysine = ADP + phosphate + N6-([prokaryotic ubiquitin-like protein]-gamma-L-glutamyl)-[protein]-L-lysine

## Reactions in KEGG
* ATP + Prokaryotic ubiquitin-like protein + Protein lysine <=> ADP + Orthophosphate + Pupylated protein (R11207)

## Substrates
* ATP; [prokaryotic ubiquitin-like protein]-L-glutamate; [protein]-L-lysine

## Products
* ADP; phosphate; N6-([prokaryotic ubiquitin-like protein]-gamma-L-glutamyl)-[protein]-L-lysine

## Comment
* The enzyme has been characterized from the bacteria Mycobacterium tuberculosis and Corynebacterium glutamicum. It catalyses the ligation of the prokaryotic ubiquitin-like protein (Pup) to a target protein by forming a bond between an epsilon-amino group of a lysine residue of the target protein and the gamma-carboxylate of the C-terminal glutamate of the ubiquitin-like protein (Pup). The attachment of Pup, also known as Pupylation, marks proteins for proteasomal degradation.

## Orthologs
* proteasome accessory factor A (pafA, K13571)

## History
* EC 6.3.1.19 created 2015

## References
* Sutter M et al. Prokaryotic ubiquitin-like protein (Pup) is coupled to substrates via the side chain of its C-terminal glutamate. J Am Chem Soc 132:5610-2 (2010) PMID:20355727
* Guth E et al. Mycobacterial ubiquitin-like protein ligase PafA follows a two-step reaction pathway with a phosphorylated pup intermediate. J Biol Chem 286:4412-9 (2011) PMID:21081505
* Ofer N et al. Allosteric transitions direct protein tagging by PafA, the prokaryotic ubiquitin-like protein (Pup) ligase. J Biol Chem 288:11287-93 (2013) PMID:23471967
* Barandun J et al. Crystal structure of the complex between prokaryotic ubiquitin-like protein and its ligase PafA. J Am Chem Soc 135:6794-7 (2013) PMID:23601177
* Striebel F et al. Pupylation as a signal for proteasomal degradation in bacteria. Biochim Biophys Acta 1843:103-13 (2014) PMID:23557784
